Pathway figure: RLRs signaling pathway and the possible regulatory manners of LGP2
Paper: The Laboratory of Genetics and Physiology 2: Emerging Insights into the Controversial Functions of This RIG-I-Like Receptor. Zixiang Zhu, et al. Biomed Res Int. 2014;2014:960190. PMC3914343, F2
Possible Homo sapiens genes, matched automatically to the figure's text: NFKB1, MAVS, DHX58, NFKBIE, IRF3

Caption: RLRs signaling pathway and the possible regulatory manners of LGP2. Viral dsRNA was recognized by RIG-I or MDA5, triggering signal transduction to nucleus and inducing the production of type I IFN and proinflammatory cytokines. The cooperative or competitive roles of LGP2 in RLR pathway activation are controversial. Whether the interaction between viral protein and LGP2 shows any antiviral response remains unclear, and the affection of LGP2 on IRF3 activation still needs more exploration.
